Pathway figure: Flavonoid biosynthetic pathway [, ]
Paper: Environmentally Friendly Methods for Flavonoid Extraction from Plant Material: Impact of Their Operating Conditions on Yield and Antioxidant Properties. Sara Luisa Rodríguez De Luna, et al. ScientificWorldJournal. 2020;2020:6792069. PMC7474796, F2

Caption: Schematic representation of the flavonoid biosynthetic pathway [, ].
